Ligand: RIPK3 inhibitor 18
Type: synthetic organic

Targets:
1. discoidin domain receptor tyrosine kinase 2 [DDR2] (inhibitor, inhibition; pIC50 8.0; human)
2. EPH receptor A5 [EPHA5] (inhibitor, inhibition; pIC50 7.8; human)
3. EPH receptor A8 [EPHA8] (inhibitor, inhibition; pIC50 7.6; human)
4. EPH receptor B2 [EPHB2] (inhibitor, inhibition; pIC50 8.0; human)
5. FGR proto-oncogene, Src family tyrosine kinase [FGR] (inhibitor, inhibition; pIC50 7.9; human)
6. MET proto-oncogene, receptor tyrosine kinase [MET] (inhibitor, inhibition; pIC50 6.0; human)
7. mitogen-activated protein kinase kinase kinase kinase 3 [MAP4K3] (inhibitor, inhibition; pIC50 7.9; human)
8. Raf-1 proto-oncogene, serine/threonine kinase [RAF1] (inhibitor, inhibition; pIC50 8.0; human)
9. receptor interacting serine/threonine kinase 1 [RIPK1] (inhibitor, inhibition; pIC50 5.3; human)
10. receptor interacting serine/threonine kinase 3 [RIPK3] (inhibitor, inhibition; pIC50 8.0; human)